Relations of Homo sapiens DNTT in Comparative Toxicogenomics Database, through Pathway Commons
This database curates links between chemicals and genes. Its gene-to-gene pairs are inferred by rule, often only because both genes are linked to the same chemical, so the cited papers may not show a direct effect.

DNTT is affected by 4,4'-sulfonyldiphenol [PMID 31601247]; CGP 52608 [PMID 28238834]; benzo[a]pyrene [PMID 27901495]; fulvestrant [PMID 31601247].
DNTT is in a complex with RORA.